# 2,6-Naphthalenedisulfonic acid
KEGG compound C16194

Properties:
- Formula: C10H8O6S2
- Exact mass: 287.9762
- Mol weight: 288.30

Reactions:
- 2,6-Naphthalenedisulfonic acid + Oxygen <=> 1,2-Dihydroxynaphthalene-6-sulfonate + Sulfite (R07683, EC 1.14.99.-)

Pathways:
- Naphthalene degradation (map00626)

Cross-references:
- CAS: 581-75-9
- PubChem: 47205502
- ChEBI: 41070
- PDB-CCD: BIH[PDBj]
- J-GLOBAL: J7.437C
